Regulon: HutC regulon
Organism: Klebsiella pneumoniae subsp. pneumoniae MGH 78578
Source: RegPrecise 3
Regulator type: Transcription factor
Regulation mode: repressor
Size: 8 genes in 4 operons
Method: comparative genomics reconstruction; positions are relative to the first gene's start codon
Biological process: Histidine utilization
Effector: cis-Urocanic acid
Regulator family: GntR/Others
Regulator locus tag: KPN_00794
Regulog: HutC - Enterobacteriales

Regulated operons:
Operon COG1457 (CodB)
  Site: ATGCTTGTATATACAAGAAC at -111 (score 5.9)
  COG1457 (CodB) (KPN_01286): Permease, cytosine/purines, uracil, thiamine, allantoin family protein
Operon hutD
  Site: GTTCTTGTATATACAAGCAT at -147 (score 5.9)
  hutD (KPN_01285): Conserved hypothetical protein related to histidine degradation
Operon hutI-hutG2-hutC
  Site: ATAAATGTCTATACAACCCA at -36 (score 4.7)
  hutI (KPN_00792): Imidazolonepropionase (EC 3.5.2.7)
  hutG2 (KPN_00793): Formiminoglutamase (EC 3.5.3.8)
  hutC (KPN_00794): Histidine utilization repressor, GntR family
Operon hutU-hutH-hisT
  Site: ATGCTTGTATAGACAAGTAT at -62 (score 6.1)
  hutU (KPN_00795): Urocanate hydratase (EC 4.2.1.49)
  hutH (KPN_00796): Histidine ammonia-lyase (EC 4.3.1.3)
  hisT (KPN_00797): Histidine transport protein (permease)
